C1y-C2x:N1a-*:C1y+C2y-C1y+C2y; C2x-C1y:*-O1a:C1y+C2x-C1y+C2x
KEGG reaction class RC02387 (atom-type changes at the reaction centre, the different atoms and the matched atoms)

## Substrate-product pairs
Chorismate / 2-Amino-2-deoxyisochorismate

## Reactions
2-Amino-2-deoxyisochorismate + L-Glutamate <=> Chorismate + L-Glutamine (R08956)
Chorismate + Ammonia <=> 2-Amino-2-deoxyisochorismate + H2O (R12937)

## Pathways
Phenazine biosynthesis (rn00405)
Biosynthesis of enediyne antibiotics (rn01059)
Metabolic pathways (rn01100)
Biosynthesis of secondary metabolites (rn01110)

## Orthologs
2-amino-4-deoxychorismate synthase [EC:2.6.1.86] (K13063)
2-amino-4-deoxychorismate synthase [EC:2.6.1.86] (K20159)
2-amino-4-deoxychorismate synthase, glutamine amidotransferase component [EC:2.6.1.86] (K21175)
